MRAP homodimer
Homo sapiens, CORUM

The melanocortin 2 receptor (MC2R) accessory protein (MRAP) is a small single-transmembrane domain protein that plays a pivotal role in the function of the MC2R. MRAP exists as an antiparallel homodimer and forms heterodimers with MC2R (PMID: 21177829).

Functions: regulation of G protein-coupled receptor signaling pathway
Disease: Mutations in MRAP result in a syndrome of severe ACTH insensitivity (PMID: 21177829).
Cell line: HEK293 cells
Purification: bioluminescence resonance energy transfer
Reference: PMID 21177829

Subunits (1):
- MRAP (melanocortin 2 receptor accessory protein): Melanocortin-2 receptor accessory protein; 2 copies
